SARS-CoV-2 dimeric Cap(0)-replication and transcription complex
Organism: Severe acute respiratory syndrome coronavirus 2
Complex Portal accession: CPX-7083
Also called: dCap(0)-RTC; RTC; replication-transcription complex
Assembly: Heterononadecamer

Dimeric Cap(0)-Replication and transcription complex (RTC), dCap(0)-RTC, of the SARS-CoV-2 coronavirus formed by 2 copies of the Cap(0)-RTC (CPX-7041). The nsp12 nucleotidyltransferase (NiRAN) domain of the RTC (CPX-6442) possesses guanylyltransferase activity which catalyzes the formation of the cap core structure (GpppA) on the nascent mRNA. nsp9 and nsp12 NiRAN domain recruit the nsp14 ExoN domain of the exoribonuclease proof-reading complex, nsp14-nsp10 (CPX-5692), into the Cap(0)-RTC, forming the N7-CCC (co-transcriptional capping complex) to yield cap(0) (7MeGpppA) at the 5' end of pre-mRNA. RNA polymerase has been known to possess a “backtrack” feature, in which the productive elongation and translocation complexes are in the same conformation to facilitate reversible backward motion during RNA synthesis. The SARS-CoV-2 Cap(0)-RTC structure suggests it has the same function here.

Properties: Two Cap(0)-RTC protomers, mCap(0)-RTC (CPX-7041), are oriented by a 2-fold axis to form a dimer, dCap(0)-RTC: The nsp12 NiRAN domain and the palm of nsp12 of two Cap(0)-RTC protomers face each other and locate in the center of dCap(0)-RTC, while four nsp13s are at the two distal ends of the dimer. The binding of nsp9 and the nsp12 NiRAN domain with the nsp14 ExoN domain is similar in both mCap(0)-RTC and dCap(0)-RTC. The nsp14 N7-MTase domain, which is distant from other components in one Cap(0)-RTC protomer, closely contacts with the zinc binding domain (ZBD) of one nsp13 subunit and nsp12 thumb in another Cap(0)-RTC protomer, playing a key role in dimer formation. Moreover, the same nsp13 subunit, which anchors the unpaired 5' extension of template RNA, shows a significant conformational change in dCap(0)-RTC, compared to the other nsp13 subunit of the same mCap(0)-RTS protomer in dCap(0)-RTC, nsp13 in mCap(0)-RTC and other reported CoV helicase structures (discussed below).

Gene Ontology: mRNA cap methyltransferase complex (GO:0031533); mRNA cap binding (GO:0098808); 7-methylguanosine mRNA capping (GO:0006370); 3'-5'-exoribonuclease activity (GO:0000175); RNA-directed 5'-3' RNA polymerase activity (GO:0003968); double-stranded RNA binding (GO:0003725); viral RNA genome replication (GO:0039694); viral RNA-directed RNA polymerase complex (GO:0031381); guanylyltransferase activity (GO:0070568); RNA helicase activity (GO:0003724)

Components:
- the complex SARS-CoV-2 Cap(0)-replication and transcription complex (CPX-7041), 2 copies

All protein subunits: rep
Disease: Severe acute respiratory syndrome (SARS) [EFO:0000694]: A viral respiratory infection caused by the SARS coronavirus. It is transmitted through close person-to-person contact. It is manifested with high fever, headache, dry cough and myalgias. It may progress to pneumonia and cause death.
EC: 3.6.4.13, 2.7.7.48, 2.7.7.50, 3.1.13
Rhea reactions: RHEA:54592, RHEA:13065, RHEA:21248, RHEA:60836, RHEA:60844
PDB structures: 6xez, 7cxm, 7cxn, 7krn, 7kro, 7diy, 7mc5, 7mc6, 7n0b, 7n0c, 7n0d
EMDB maps: EMD-31138, EMD-22160, EMD-23007, EMD-23008, EMD-30492, EMD-30493
Evidence: physical interaction evidence used in manual assertion (ECO:0000353); wwpdb:7egq
References: PMID 31440227, PMID 32015508, PMID 33821277, PMID 32277040, PMID 16228002, PMID 19875418, PMID 31138817, PMID 31987001, PMID 18255185, PMID 33232691, PMID 32783916, PMID 33208736, PMID 34143953